MNXR130134: streptopain

Reaction: 2-Aminobenzoyl-EIK (MNXM164107) + QP-3-nitrotyrosine (MNXM168951) = 2-Aminobenzoyl-EIKQP-3-nitrotyrosine (MNXM165710) + H2O (WATER)
Not balanced or not checked.
Compounds:
- 2-Aminobenzoyl-EIK (MNXM164107; sabiorkM:26035)
- QP-3-nitrotyrosine (MNXM168951; sabiorkM:26036)
- 2-Aminobenzoyl-EIKQP-3-nitrotyrosine (MNXM165710; sabiorkM:26037)
- H2O (WATER; mnx:WATER), H2O, charge 0, SMILES [H]O[H]
EC numbers: 3.4.22.10 (streptopain)

The same reaction in each source database:
- SABIO-RK 10897: H2O + 2-Aminobenzoyl-EIKQP-3-nitrotyrosine = 2-Aminobenzoyl-EIK + QP-3-nitrotyrosine
